cct4 (ZFIN:ZDB-GENE-040426-1421)
GO-CAM causal activity model. Organism: Danio rerio.

Annotated activities:
- cct4 acts causally upstream of or within response to hypoxia [direct assay: PMID 15994372]